Pathway figure: Illustration outlining the vitamin D receptor (VDR) signaling pathway
Paper: Genetic Alterations in Intervertebral Disc Disease. Nikolay L. Martirosyan, et al. Front Surg. 2016;3:59. PMC5116693, F3
Automatic matches of the figure's words to Homo sapiens gene names (unchecked): VDR, RXRA, RXRG, RXRB

Caption: Illustration outlining the vitamin D receptor (VDR) signaling pathway. VDR/retinoid X receptor (RXR) interaction with vitamin D response element (VDRE) stimulates gene transcription. Used with permission from Barrow Neurological Institute, Phoenix, AZ, USA.
